Reaction: ATP:sedoheptulose 7-phosphate
KEGG reaction R01844

## Equation
ATP + Sedoheptulose <=> ADP + Sedoheptulose 7-phosphate

## Compounds
* ATP (C00002, C10H16N5O13P3)
* ADP (C00008, C10H15N5O10P2)
* Sedoheptulose (C02076, C7H14O7)
* Sedoheptulose 7-phosphate (C05382, C7H15O10P)

## Substrate-product pairs
* ATP / ADP (RC00002)
* Sedoheptulose / Sedoheptulose 7-phosphate (RC00608)

## Pathways
* Pentose phosphate pathway (map00030)
* Metabolic pathways (map01100)

## Enzymes
* sedoheptulokinase (EC 2.7.1.14)

## Orthologs
* sedoheptulokinase (SHPK, K11214): human SHPK

## Cross-references
* RHEA: 23847
